probable transcriptional regulator (PA2447)

Organism: Pseudomonas aeruginosa PAO1
Location: Cytoplasmic
General function: regulation of transcription, DNA-templated
Specific function: sequence-specific DNA binding transcription factor activity

Gene Ontology
Function: sequence-specific DNA binding transcription factor activity
Process: regulation of transcription, DNA-templated